Organism: Mus musculus

Receptors in cell-cell communication lists:
Il1rap (Interleukin-1 receptor accessory protein): listed by CellTalkDB, NicheNet v1; predicted; PMID 14734551
Il1rl2 (Interleukin-1 receptor-like 2): listed by CellTalkDB, NicheNet v1; predicted; PMID 21860022
Il1rap+Il1rl2: listed by LIANA mouse consensus

Ligand: Il1f6